Relations of Homo sapiens KLHL21 in Comparative Toxicogenomics Database, through Pathway Commons
Pathway Commons computed the links between genes from records about chemicals. Many just mean that two genes share a chemical or a treatment in the cited papers.

KLHL21 has its expression controlled by NOG [PMID 27188386].
KLHL21 is affected by (-)-epigallocatechin 3-gallate [PMID 22079256]; 17beta-estradiol [PMID 22574217, 23019147, 31614463]; Arsenic [PMID 25304211, 32525701]; Arsenic Trioxide [PMID 27829220]; Licochalcone B [PMID 33647349]; N(alpha)-methyl-L-tryptophan [PMID 31054353]; S-(1,2-dichlorovinyl)-L-cysteine [PMID 35811015]; Silver [PMID 26014281, 27131904]; Zinc deficiency [PMID 18593933]; acrolein [PMID 32699268]; acrylamide [PMID 32763439]; aflatoxin B1 [PMID 22100608]; alpha-pinene [PMID 32699268]; aristolochic acid A [PMID 33212167]; benzo[a]pyrene [PMID 20064835, 20106945, 21569818, 21632981, 22228805, 22316170 and 1 more]; benzo[a]pyrene diol epoxide I [PMID 19150397]; bisphenol A [PMID 21786754, 25181051, 30903817]; bisphenol F [PMID 31601247]; butan-1-ol [PMID 29432896]; cisplatin [PMID 21858171]; cobalt dichloride [PMID 19320972, 24386269]; copper(II) sulfate [PMID 19549813]; curcumin [PMID 17198877]; cyclosporin A [PMID 20106945, 25562108]; dorsomorphin [PMID 27188386].
KLHL21 is affected by hydrogen peroxide [PMID 20044591]; leflunomide [PMID 28988120]; lipopolysaccharide [PMID 35811015]; mercury dibromide [PMID 27188386]; methotrexate [PMID 24657277]; methyl methanesulfonate [PMID 23649840, 26011545]; methylarsonous acid [PMID 24625837]; methylmercury chloride [PMID 23458150, 28001369]; ozone [PMID 32699268, 35430440]; p-chloromercuribenzoic acid [PMID 27188386]; paracetamol [PMID 21420995, 22230336, 33387578]; perfluorooctanoic acid [PMID 36326898]; phenobarbital [PMID 19159669]; phenylmercury acetate [PMID 26272509, 27188386]; piroxicam [PMID 21858171]; potassium chromate [PMID 22079256]; quercetin [PMID 21632981]; silicon dioxide [PMID 25895662]; sodium arsenite [PMID 28589171]; sodium dichromate [PMID 17685462]; sodium dodecyl sulfate [PMID 31734321]; sulforaphane [PMID 31838189]; sulindac sulfide [PMID 16184548]; trichostatin A [PMID 24935251, 26272509, 27188386]; urethane [PMID 28818685].
KLHL21 is affected by valproic acid [PMID 25979313, 26272509, 27188386]; volatile organic compound [PMID 32699268].